# two-component system, NarL family, uhpT operon response regulator UhpA
KEGG ortholog K07686
Symbol: uhpA

[Pathways]
  Two-component system (map02020)

[Genes in model organisms]
  Escherichia coli K-12 MG1655: uhpA
  Pseudomonas aeruginosa PAO1: eraR
